Olfr820 (MGI:MGI:3030654)
Organism: Mus musculus
Type: Gene Ontology causal activity model

Annotated activities:
- Or6c33 acts causally upstream of or within G protein-coupled receptor signaling pathway [sequence alignment: PMID 14611657]
- Or6c33 acts causally upstream of or within sensory perception of smell [sequence alignment: PMID 14611657]
- Or6c33 has olfactory receptor activity [sequence alignment: PMID 14611657]
Other statements:
- Or6c33 (located in membrane) [sequence alignment: PMID 14611657]